# CD101
Organism: Homo sapiens
Identifier: Q93033
Protein name: Immunoglobulin superfamily member 2

Regulation collected from pathway and interaction resources:
- FOXP3 (Forkhead box protein P3) induces transcription of CD101 [HTRIdb, IntAct; PMID 25567984, 20554955]
- AR (Androgen receptor) regulates transcription of CD101 [HTRIdb; PMID 20610535]
- E2F4 (Transcription factor E2F4) regulates transcription of CD101 [HTRIdb; PMID 17531812]
- Binding partners, no direction known: PUF60 [HPRD, SPIKE; PMID 16169070]; SH3GL3 [HPRD, SPIKE; PMID 16169070, 16713569]; SRSF5 [HPRD, SPIKE; PMID 16169070]; ST13 [HPRD, SPIKE; PMID 16169070]

Intercellular roles and location: cell surface, plasma membrane transmembrane, receptor, transmembrane, transmembrane predicted